Ribosomal RNA large subunit methyltransferase G (rlmG, b3084, UniProt P42596); also called 23S rRNA m2G1835 methyltransferase, rRNA (guanine-N(2)-)-methyltransferase rlmG

Organism: Escherichia coli K-12 MG1655
EC: 2.1.1.174
Location: Cytoplasm (Potential)
General function: Involved in nucleic acid binding
Specific function: Specifically methylates the guanosine in position 1835 (m2G1835) of 23S rRNA

Reactions:
S-Adenosylmethionine + rRNA <=> S-Adenosylhomocysteine + rRNA containing N2-methylguanine

Metabolites:
S-Adenosylhomocysteine; S-Adenosylmethionine

Gene Ontology:
Component: cell part; cytoplasm; intracellular part
Function: binding; catalytic activity; methyltransferase activity; N-methyltransferase activity; nucleic acid binding; rRNA (guanine-N2-)-methyltransferase activity; transferase activity; transferase activity, transferring one-carbon groups
Process: cellular macromolecule metabolic process; cellular metabolic process; macromolecule metabolic process; metabolic process; methylation; ncRNA metabolic process; one-carbon metabolic process; RNA metabolic process; rRNA metabolic process; rRNA methylation; rRNA modification; rRNA processing

References:
PMID 9278503, PMID 16738553, PMID 17010380